Reaction: NADH (MNXM10) + Oxidized N-alpha-(D,L-1,2-dithiolane-3-pentanoyl)-N-[Tris(hydroxymethyl)methyl] glycinamide (MNXM168750) = N-alpha-(D,L-1,2-dithiolane-3-pentanoyl)-N-[Tris(hydroxymethyl)methyl] glycinamide (MNXM168509) + NAD(+) (MNXM8)
Not balanced or not checked.
Compounds:
- NADH (MNXM10; chebi:57945), C21H27N7O14P2, charge -2, SMILES NC(=O)C1=CN([C@@H]2O[C@H](COP(=O)([O-])OP(=O)([O-])OC[C@H]3O[C@@H](N4C=NC5=C4N=CN=C5N)[C@H](O)[C@@H]3O)[C@@H](O)[C@H]2O)C=CC1
- Oxidized N-alpha-(D,L-1,2-dithiolane-3-pentanoyl)-N-[Tris(hydroxymethyl)methyl] glycinamide (MNXM168750; sabiorkM:29657)
- N-alpha-(D,L-1,2-dithiolane-3-pentanoyl)-N-[Tris(hydroxymethyl)methyl] glycinamide (MNXM168509; sabiorkM:29658)
- NAD(+) (MNXM8; chebi:57540), C21H26N7O14P2, charge -1, SMILES NC(=O)C1=CC=C[N+]([C@@H]2O[C@H](COP(=O)([O-])OP(=O)([O-])OC[C@H]3O[C@@H](N4C=NC5=C4N=CN=C5N)[C@H](O)[C@@H]3O)[C@@H](O)[C@H]2O)=C1

The same reaction in each source database:
- SABIO-RK: NAD+ + N-alpha-(D,L-1,2-dithiolane-3-pentanoyl)-N-[Tris(hydroxymethyl)methyl] glycinamide = NADH + H+ + Oxidized N-alpha-(D,L-1,2-dithiolane-3-pentanoyl)-N-[Tris(hydroxymethyl)methyl] glycinamide

Names: dihydrolipoyl dehydrogenase
EC numbers: 1.8.1.4 (dihydrolipoyl dehydrogenase)
Source identifiers: SABIO-RK 13966
MetaNetX MNXR132504
